Organism: Mus musculus
Source: TRRUST v2
Content: regulatory links found by sentence-based text mining and checked by hand

Repressed targets (1):
- Sox9 (SRY (sex determining region Y)-box 9): PMID 25564625

Transcription factor: Zbtb20 (zinc finger and BTB domain containing 20)
